MNXR130236: reaction in the MetaNetX namespace

Reaction: Retncoa c + tripeptide = Retinoyl-Protein + CoA
Not balanced or not checked.
Compounds:
- Retncoa c (MNXM1104202; biggM:retncoa), C41H58N7O17P3S, charge -4, SMILES CC1=C(/C=C/C(C)=C/C=C/C(C)=C/C(=O)SCCNC(=O)CCNC(=O)C(O)C(C)(C)COP(=O)([O-])OP(=O)([O-])OC[C@H]2O[C@@H](N3C=NC4=C(N)N=CN=C43)[C@H](O)[C@@H]2OP(=O)([O-])[O-])C(C)(C)CCC1
- tripeptide (MNXM733318; chebi:47923), C6H8N3O4*3, charge 0, SMILES [*]C(N)C(=O)NC([*])C(=O)NC([*])C(=O)O
- Retinoyl-Protein (MNXM169004; sabiorkM:26169)
- CoA (MNXM727276; chebi:57287), C21H32N7O16P3S, charge -4, SMILES CC(C)(COP(=O)([O-])OP(=O)([O-])OC[C@H]1O[C@@H](N2C=NC3=C2N=CN=C3N)[C@H](O)[C@@H]1OP(=O)([O-])[O-])[C@@H](O)C(=O)NCCC(=O)NCCS

The same reaction in each source database:
- SABIO-RK 11078: Protein + Retinoyl-CoA = Coenzyme A + Retinoyl-Protein
